Alternative pathway of complement activation: feedback loop and regulation by cofactor activity
Timing and mechanism of conceptus demise in a complement regulatory membrane protein deficient mouse. Michael P. Triebwasser, et al. Am J Reprod Immunol. 2018 Oct;80(4):e12997. PMC6160323, F1

Alternative pathway of complement activation: feedback loop and regulation by cofactor activity. A, Four plasma proteins, C3, factor B (FB), factor D (FD), and properdin (P) assemble into the AP C3 convertase. C3 convertase has a continuous activity that generates a basal level of C3b. C3b engages the zymogen Factor B (FB) that is then cleaved by the serine protease Factor D (FD) to generate Bb and Ba. Bb remains bound to C3b while Ba is liberated (not shown). C3bBb is an active, albeit transient, AP enzyme complex that cleaves C3 to form C3a and C3b. C3a is a small peptide anaphylatoxin when released. C3b covalently binds to a nearby target (T) surface forming an ester linkage. Properdin binds to and stabilizes the C3bBb complex, increasing the half‐life 5‐ to 10fold. Thus, the cleavage of C3 to C3b may result in a potent positive feedback amplification loop. The AP C5 convertase (C3b)2 BbP (not shown) cleaves C5 to C5a and C5b. C5a is a potent anaphylatoxin. C5b binds C6 and C7 and C5b,6,7 complex attaches to a membrane. The binding of C8 followed by multiple C9s then completes the formation of the membrane attack complex (MAC), which has the capacity to perturb cellular membranes including generating pores to lyse cells. B, Crry mediates membrane cofactor activity in the mouse. After Crry binds to C3b, then Factor I (FI), a plasma serine protease, can now cleave C3b to iC3b. iC3b has no hemolytic potential because it does not engage FB to initiate the feedback loop. Crry has intrinsic complement regulatory activity in that it primarily acts on the same cell on which it is expressed

Candidate Homo sapiens genes, from OCR of the figure and alias matching: C3, LPCAT3
